# HrcA regulon

Organism: Synechococcus elongatus PCC 7942
Source: RegPrecise 3
Regulator type: Transcription factor
Regulation mode: repressor
Size: 2 genes in 1 operons
Method: comparative genomics reconstruction; positions are relative to the first gene's start codon

Regulated operons:
- groES-groEL. Site: TTAGCACTC-(9)-GAGTGCTAA at -81 (score 10.2). Genes: groES (Synpcc7942_2314): Heat shock protein 60 family co-chaperone GroES; groEL (Synpcc7942_2313): Heat shock protein 60 family chaperone GroEL.

Biological process: Heat shock response
Effector: Heat shock
Regulator family: HrcA
Regulator locus tag: Synpcc7942_0616
Regulog: HrcA - Cyanobacteria
